multiple organisms: enzymatic reactions outside pathways, EC 1.20

Source: MetaCyc

Reactions:
- phenylarsenite + oxygen + NADPH => phenylarsonate + NADP+ + H2O (EC 1.20.1.M1; RXN-21017)
   enzyme: phenylarsenite oxide oxygenase [Pseudomonas putida], encoded by arsH1 (Q88LK4); cofactors: FMN; located in cytosol
- phosphonate + H2O + NAD+ => phosphate + NADH + H+ (EC 1.20.1.1; 1.20.1.1-RXN)
   enzyme: phosphonate dehydrogenase [Pseudomonas stutzeri], encoded by ptxD (O69054); inhibited by NADH (competitive)
